MNXR146875: R00168

Reaction: Protein = L-Valyl-tRNA(Val)
Not balanced or not checked.
Compounds:
- Protein (MNXM733324; seedM:cpd11463)
- L-Valyl-tRNA(Val) (MNXM741267; seedM:cpd12133)

The same reaction in each source database:
- ModelSEED rxn05786 (R00168): Protein = L-Valyl-tRNA(Val)
